GDP-L-galactose biosynthesis

Organism: Arabidopsis thaliana
Source: AraCyc 15.0

Identifier: PWY-5115
Pathway class: GDP-sugar Biosynthesis
Linked pathways: GDP-β-L-galactose -> L-ascorbate biosynthesis I (L-galactose pathway); GDP-α-D-mannose -> GDP-mannose biosynthesis
Evidence: experimental
References: PMID 16413588, 12954627, 11752432, 16366586

Summary:
General Information:

GDP-L-galactose is a nucleotide-sugar that is used as biosynthetic precursor of L-galactosyl residues in polysaccharides and oligosaccharides in plants [PMID 15134748, 14991405, 12954627]. The L-galactosyl residues of cell wall polysaccharides, as well as those of glycoproteins only represent relatively minor components of those compounds, which helps explain the relative scarcity of information available concerning their biosynthesis. Importantly, GDP-L-galactose is also used in L-ascorbate biosynthesis I (L-galactose pathway) in plants. 

Enzymatic steps:

The key enzyme for the conversion of GDP-D-mannose to GDP-L-galactose is the bifunctional GDP-D-mannose 3",5"-epimerase (GME) which catalyzes the reversible, dual epimerization of GDP-D-mannose into both GDP-L-galactose and GDP-L-gulose [PMID 12954627, 16413588].

Steps:
1. GDP-α-D-mannose <=> GDP-β-L-galactose (EC 5.1.3.18; RXN-1882)
   enzyme: GDP-D-mannose-3",5"-epimerase, encoded by GME (AT5G28840.1); evidence: experimental, PMID 12954624
2. GDP-α-D-mannose <=> GDP-β-L-gulose (EC 5.1.3; RXN-7771)
   enzyme: GDP-D-mannose-5"-epimerase, encoded by GME (AT5G28840.1); cofactors: NADP+, NAD+; inhibited by GDP-L-fucose, NADH, GDP (competitive), GDP-α-D-glucose (competitive), L-galactono-1,4-lactone (allosteric), L-ascorbate, NADPH; Km GDP-α-D-mannose 4.5 µM; evidence: experimental, PMID 12954627

Genes (1): GME
